GM2A (Ganglioside GM2 activator, P17900), Homo sapiens
======================================================

Lipid metabolism enzyme curated in SwissLipids (SLP:000000476). Curated reactions: 1.

- cholesterol => cholesterol [RHEA:39748]